2-aminofluorene
Cricetinae, Comparative Toxicogenomics Database, MeSH C012177

2-aminofluorene results in increased expression of mRNA:
- DDIT3 (PMID 19013231)
